Curated chemical-gene interactions, Comparative Toxicogenomics Database
Organism: Homo sapiens

The compound binds to protein:
- ERBB2, FGFR2, MMP9, PGR, PIK3CG, RORA, RORC, SRC (PMID 32278787)

The compound results in increased activity of protein:
- CYP1A2, CYP2B6, CYP3A4 (PMID 22310298)
- CAT (PMID 36529352)
- NR1I2 (PMID 19249324)

The compound results in increased expression of mRNA:
- CYP2A6, CYP2B6 (PMID 22310298)
- PGR, TFF1 (PMID 18419197)
- CYP3A4 (PMID 19249324)

The compound results in decreased activity of protein:
- CYP2D6, CYP3A4 (PMID 20183062)
- AR (PMID 20410157)
- CYP2B6 (PMID 22634058)

The compound results in decreased expression of mRNA:
- ESR1, ESR2 (PMID 18419197)

The compound results in decreased expression of protein:
- ESR1, ESR2 (PMID 18419197)

The compound affects the expression of mRNA:
- CCND1 (PMID 26877835)

The compound results in increased expression of protein:
- CYP3A4 (PMID 19249324)

The compound results in increased activity of protein polymorphism:
- NR1I2 (PMID 19249324)

Interactions in context:
- the compound promotes the reaction [Oleic Acid results in increased expression of ACACA protein] (PMID 36529352)
- the compound inhibits the reaction [Dihydrotestosterone results in increased expression of AR mRNA] (PMID 21310686)
- Fulvestrant inhibits the reaction [the compound affects the expression of CCND1 mRNA] (PMID 26877835)
- [procymidone co-treated with iprodione co-treated with cyprodinil co-treated with fludioxonil co-treated with the compound co-treated with 4-hydroxy-2-nonenal] results in decreased expression of CDH1 protein (PMID 34503147)
- [procymidone co-treated with iprodione co-treated with cyprodinil co-treated with fludioxonil co-treated with the compound] results in decreased expression of CDH1 protein (PMID 34503147)
- CES1 protein inhibits the reaction [the compound results in increased activity of NR1I2 protein] (PMID 19249324)
- CES1 protein results in increased metabolism of the compound (PMID 19249324)
- the compound inhibits the reaction [CYP2B6 protein results in increased hydroxylation of Bupropion] (PMID 22634058)
- [procymidone co-treated with iprodione co-treated with cyprodinil co-treated with fludioxonil co-treated with the compound] results in increased expression of CYP3A4 mRNA (PMID 25028461)
- [the compound co-treated with Oleic Acid] results in increased expression of FASN protein (PMID 36529352)
- Metformin inhibits the reaction [[the compound co-treated with Oleic Acid] results in increased expression of FASN protein] (PMID 36529352)
- [fludioxonil co-treated with cyprodinil co-treated with procymidone co-treated with iprodione co-treated with the compound] results in increased phosphorylation of H2AX protein (PMID 22389207)
- [procymidone co-treated with iprodione co-treated with cyprodinil co-treated with fludioxonil co-treated with the compound co-treated with 4-hydroxy-2-nonenal] results in increased expression of H2AX protein (PMID 34503147)
- [procymidone co-treated with iprodione co-treated with cyprodinil co-treated with fludioxonil co-treated with the compound] results in increased expression of H2AX protein (PMID 34503147)
- the compound inhibits the reaction [pregna-4,17-diene-3,16-dione results in decreased activity of NR1H4 protein] (PMID 25257666)
- the compound binds to and results in increased activity of NR1I2 protein (PMID 21115097)
- [procymidone co-treated with iprodione co-treated with cyprodinil co-treated with fludioxonil co-treated with the compound] results in increased activity of NR1I2 protein (PMID 25028461)
- the compound inhibits the reaction [Hydrocortisone results in increased activity of NR3C1 protein] (PMID 26647222)
- [the compound co-treated with Oleic Acid] results in increased expression of PPARG protein (PMID 36529352)
- Metformin inhibits the reaction [[the compound co-treated with Oleic Acid] results in increased expression of PPARG protein] (PMID 36529352)
- [the compound co-treated with Oleic Acid] results in increased expression of SREBF1 protein (PMID 36529352)
- Metformin inhibits the reaction [[the compound co-treated with Oleic Acid] results in increased expression of SREBF1 protein] (PMID 36529352)
- the compound inhibits the reaction [Triiodothyronine results in increased activity of THRB protein] (PMID 28531659)
- [procymidone co-treated with iprodione co-treated with cyprodinil co-treated with fludioxonil co-treated with the compound] affects the expression of TP53BP1 protein (PMID 34503147)
- [procymidone co-treated with iprodione co-treated with cyprodinil co-treated with fludioxonil co-treated with the compound co-treated with 4-hydroxy-2-nonenal] affects the expression of TP53BP1 protein (PMID 34503147)

Effects on cell and tissue processes:
- [procymidone co-treated with iprodione co-treated with cyprodinil co-treated with fludioxonil co-treated with the compound] affects ATP metabolic process, in Colon, Epithelial Cells, Cell Line (PMID 34503147)
- [[procymidone co-treated with iprodione co-treated with cyprodinil co-treated with fludioxonil co-treated with the compound] affects ATP metabolic process] which results in increased abundance of Adenosine Triphosphate, in Colon, Epithelial Cells, Cell Line (PMID 34503147)
- [procymidone co-treated with iprodione co-treated with cyprodinil co-treated with fludioxonil co-treated with the compound co-treated with 4-hydroxy-2-nonenal] affects ATP metabolic process, in Colon, Epithelial Cells, Cell Line (PMID 34503147)
- [[procymidone co-treated with iprodione co-treated with cyprodinil co-treated with fludioxonil co-treated with the compound co-treated with 4-hydroxy-2-nonenal] affects ATP metabolic process] which affects the abundance of Adenosine Triphosphate, in Colon, Epithelial Cells, Cell Line (PMID 34503147)
- [procymidone co-treated with iprodione co-treated with cyprodinil co-treated with fludioxonil co-treated with the compound co-treated with 4-hydroxy-2-nonenal] results in decreased cell-abiotic substrate adhesion, in Colon, Epithelial Cells, Cell Line (PMID 34503147)
- [procymidone co-treated with iprodione co-treated with cyprodinil co-treated with fludioxonil co-treated with the compound] results in decreased cell-abiotic substrate adhesion, in Colon, Epithelial Cells, Cell Line (PMID 34503147)
- [procymidone co-treated with iprodione co-treated with cyprodinil co-treated with fludioxonil co-treated with the compound co-treated with 4-hydroxy-2-nonenal] results in increased cell motility, in Colon, Epithelial Cells, Cell Line (PMID 34503147)
- [procymidone co-treated with iprodione co-treated with cyprodinil co-treated with fludioxonil co-treated with the compound] results in increased cell motility, in Colon, Epithelial Cells, Cell Line (PMID 34503147)
- [procymidone co-treated with iprodione co-treated with cyprodinil co-treated with fludioxonil co-treated with the compound co-treated with 4-hydroxy-2-nonenal] results in increased cell population proliferation, in Colon, Epithelial Cells, Cell Line (PMID 34503147)
- [procymidone co-treated with iprodione co-treated with cyprodinil co-treated with fludioxonil co-treated with the compound co-treated with 4-hydroxy-2-nonenal] results in increased cellular respiration, in Colon, Epithelial Cells, Cell Line (PMID 34503147)
- the compound results in increased detection of oxidative stress, in Hepatocytes, Cell Line (PMID 36529352)
- [the compound results in increased detection of oxidative stress] which results in increased abundance of Malondialdehyde, in Hepatocytes, Cell Line (PMID 36529352)
- [procymidone co-treated with iprodione co-treated with cyprodinil co-treated with fludioxonil co-treated with the compound co-treated with 4-hydroxy-2-nonenal] results in increased DNA catabolic process, endonucleolytic, in Colon, Epithelial Cells, Cell Line (PMID 34503147)
- [procymidone co-treated with iprodione co-treated with cyprodinil co-treated with fludioxonil co-treated with the compound] results in increased DNA catabolic process, endonucleolytic, in Colon, Epithelial Cells, Cell Line (PMID 34503147)
- [procymidone co-treated with iprodione co-treated with cyprodinil co-treated with fludioxonil co-treated with the compound co-treated with 4-hydroxy-2-nonenal] results in increased homotypic cell-cell adhesion, in Colon, Epithelial Cells, Cell Line (PMID 34503147)
- [procymidone co-treated with iprodione co-treated with cyprodinil co-treated with fludioxonil co-treated with the compound] results in increased homotypic cell-cell adhesion, in Colon, Epithelial Cells, Cell Line (PMID 34503147)
- the compound promotes the reaction [Oleic Acid results in increased lipid droplet formation], in Hepatocytes, Cell Line (PMID 36529352)
- Metformin inhibits the reaction [the compound promotes the reaction [Oleic Acid results in increased lipid droplet formation]], in Hepatocytes, Cell Line (PMID 36529352)
- the compound results in increased positive regulation of cell population proliferation, in Ovary, Cell Line, Tumor (PMID 26877835)
- Fulvestrant inhibits the reaction [the compound results in increased positive regulation of cell population proliferation], in Ovary, Cell Line, Tumor (PMID 26877835)
- the compound results in increased positive regulation of intracellular estrogen receptor signaling pathway, in Mammary Glands, Human, Cell Line (PMID 25449125)
- the compound results in increased positive regulation of intracellular estrogen receptor signaling pathway, in Ovary, Cell Line, Tumor (PMID 26877835)
- the compound promotes the reaction [[Oleic Acid affects triglyceride metabolic process] which results in increased abundance of Triglycerides], in Hepatocytes, Cell Line (PMID 36529352)
- Metformin inhibits the reaction [the compound promotes the reaction [[Oleic Acid affects triglyceride metabolic process] which results in increased abundance of Triglycerides]], in Hepatocytes, Cell Line (PMID 36529352)

Compound: cyhalothrin (MeSH C037304)
